Complex: Oligosaccharyltransferase complex (Stt3B variant)
Species: Homo sapiens
Database: CORUM
Description: Oligosaccharyltransferase (OST) is an integral membrane protein that catalyzes N-linked glycosylation of nascent proteins in the lumen of the endoplasmic reticulum. Genomes of most multicellular eukaryotes encode two homologs of Stt3p and mammals express two homologs of Ost3p. Tissue and cell type-specific differences in expression of the Stt3p homologs suggest that the enzymatic properties of oligosaccharyltransferase are regulated in eukaryotes to respond to alterations in glycoprotein flux through the secretory pathway and may contribute to tissue-specific glycan heterogeneity. Tusc3 and Iag2 appear to be weakly associated with the OST complex and dissociate from the other subunits at various stages during enzyme purification.
Synonyms: OST complex
Functions: endoplasmic reticulum; protein N-linked glycosylation
Purification: cosedimentation in solution; ion exchange chromatography
Reference: PMID 12887896

Subunits (7):
- DAD1 (defender against cell death 1): Dolichyl-diphosphooligosaccharide--protein glycosyltransferase subunit DAD1
- DDOST (dolichyl-diphosphooligosaccharide--protein glycosyltransferase non-catalytic subunit): Dolichyl-diphosphooligosaccharide--protein glycosyltransferase 48 kDa subunit
- MAGT1 (magnesium transporter 1): Dolichyl-diphosphooligosaccharide--protein glycosyltransferase subunit MAGT1
- RPN1 (ribophorin I): Dolichyl-diphosphooligosaccharide--protein glycosyltransferase subunit 1
- RPN2 (ribophorin II): Dolichyl-diphosphooligosaccharide--protein glycosyltransferase subunit 2
- STT3B (STT3 oligosaccharyltransferase complex catalytic subunit B): Dolichyl-diphosphooligosaccharide--protein glycosyltransferase subunit STT3B
- TUSC3 (tumor suppressor candidate 3): Dolichyl-diphosphooligosaccharide--protein glycosyltransferase subunit TUSC3
